Possible Homo sapiens genes, matched automatically to the figure's text: NDFIP1, PTEN, PDK1, PDK2, RICTOR, KEAP1, TSC2, TSC1, MLST8, DEPTOR

Caption: The diagram of the PI3K/AKT/mTOR (PAM) signaling pathway. The PAM pathway consists of three basic components, namely PI3 kinase (PI3K), AKT and mammalian target of rapamycin-like protein (mTOR), as well as various signaling molecules in the bypass pathway, which can inhibit ferroptosis. Phosphatase and tension homolog (PTEN), as a lipid phosphatase, dephosphorylates PIP3 to generate PIP2, which restricts the recruitment and activation of AKT, thus affecting the whole signaling pathway. Ndfip1 can also participate in the pathway, though the specific mechanism is unknown. Created with Figdraw (www.figdraw.com) (ID: ATWSU9f94b)
Paper: PTEN: a new dawn in Parkinson’s disease treatment. Xinghuang Yang, et al. Front Cell Neurosci. 2025;19(NA). PMC11931041, F2
Pathway figure: Diagram of the PI3K/AKT/mTOR (PAM) signaling pathway
